Cell division inhibitor SulA (sulA, b0958, UniProt P0AFZ5)

Organism: Escherichia coli K-12 MG1655
General function: SOS response
Specific function: Component of the SOS system and an inhibitor of cell division. Accumulation of SulA causes rapid cessation of cell division and the appearance of long, non-septate filaments. In the presence of GTP, binds a polymerization-competent form of FtsZ in a 1:1 ratio, thus inhibiting FtsZ polymerization and therefore preventing it from participating in the assembly of the Z ring. This mechanism prevents the premature segregation of damaged DNA to daughter cells during cell division. The effect of overexpression of SulA is neutralized by antitoxin CbeA (yeeU) (PubMed:22515815).

Gene Ontology:
Function: barrier septum assembly; cellular response to DNA damage stimulus; DNA repair; Gram-negative-bacterium-type cell wall; negative regulation of cell division; negative regulation of cytokinesis; SOS response